Causal activity model. Organism: Saccharomyces cerevisiae S288C.

1. activity of YBR220C [GO_REF:0000015]
   occurs in: cellular_component [GO_REF:0000015]
   part of: biological_process [GO_REF:0000015]

Gene products: YBR220C

Model: enabled by YBR220C Scer